Curated chemical-gene interactions, Comparative Toxicogenomics Database
Organism: Rattus norvegicus

Interactions in context:
- [the compound binds to and results in decreased activity of EDNRA protein] which results in decreased expression of BCL2 protein (PMID 14736733)
- the compound inhibits the reaction [EDN1 protein results in increased abundance of Reactive Oxygen Species] (PMID 16391241)

Compound: BQ 485 (MeSH C083116)
